# PyrR regulon

Organism: Lactobacillus salivarius subsp. salivarius UCC118
Source: RegPrecise 3
Regulator type: RNA regulatory element
Size: 8 genes in 2 operons
Method: comparative genomics reconstruction; positions are relative to the first gene's start codon

Regulated operons:
Operon pyrR-pyrP-carA
  Element: AGTCCTTTAAACTAG... at -176 (score 39.4)
  pyrR (LSL_0827): Uracil phosphoribosyltransferase (EC 2.4.2.9) / Pyrimidine operon regulatory protein PyrR
  pyrP (LSL_0828): Xanthine/uracil permease
  carA (LSL_0829): Carbamoyl-phosphate synthase small chain (EC 6.3.5.5)
Operon pyrB-pyrC-carA-carB-pyrD
  Element: AAACCTTTAAGAATA... at -303 (score 48.3); AAACCATTTAATTGT... at -135 (score 37.7)
  pyrB (LSL_0190): Aspartate carbamoyltransferase (EC 2.1.3.2)
  pyrC (LSL_0191): Dihydroorotase (EC 3.5.2.3)
  carA (LSL_0192): Carbamoyl-phosphate synthase small chain (EC 6.3.5.5)
  carB (LSL_0193): Carbamoyl-phosphate synthase large chain (EC 6.3.5.5)
  pyrD (LSL_0194): Dihydroorotate dehydrogenase, catalytic subunit (EC 1.3.3.1)

Biological process: Pyrimidine metabolism
Effector: PyrR
Regulator family: RF00515
Regulog: PyrR - Lactobacillaceae
